2,4,6-trimethyl-N-((3'-(methylsulfonyl)-4-biphenylyl)methyl)-N-((5-(trifluoromethyl)-2-furanyl)methyl)benzenesulfonamide
Homo sapiens, Comparative Toxicogenomics Database, MeSH C549350

Interactions in context:
- 2,4,6-trimethyl-N-((3'-(methylsulfonyl)-4-biphenylyl)methyl)-N-((5-(trifluoromethyl)-2-furanyl)methyl)benzenesulfonamide inhibits the reaction [alisol B 23-acetate results in increased expression of ABCG5 mRNA] (PMID 33234731)
- 2,4,6-trimethyl-N-((3'-(methylsulfonyl)-4-biphenylyl)methyl)-N-((5-(trifluoromethyl)-2-furanyl)methyl)benzenesulfonamide inhibits the reaction [alisol B 23-acetate results in increased expression of ABCG5 protein] (PMID 33234731)
- 2,4,6-trimethyl-N-((3'-(methylsulfonyl)-4-biphenylyl)methyl)-N-((5-(trifluoromethyl)-2-furanyl)methyl)benzenesulfonamide inhibits the reaction [alisol B 23-acetate results in increased expression of ABCG8 mRNA] (PMID 33234731)
- 2,4,6-trimethyl-N-((3'-(methylsulfonyl)-4-biphenylyl)methyl)-N-((5-(trifluoromethyl)-2-furanyl)methyl)benzenesulfonamide inhibits the reaction [alisol B 23-acetate results in increased expression of ABCG8 protein] (PMID 33234731)
- 2,4,6-trimethyl-N-((3'-(methylsulfonyl)-4-biphenylyl)methyl)-N-((5-(trifluoromethyl)-2-furanyl)methyl)benzenesulfonamide inhibits the reaction [alisol B 23-acetate results in decreased expression of ACAT2 mRNA] (PMID 33234731)
- 2,4,6-trimethyl-N-((3'-(methylsulfonyl)-4-biphenylyl)methyl)-N-((5-(trifluoromethyl)-2-furanyl)methyl)benzenesulfonamide inhibits the reaction [alisol B 23-acetate results in decreased expression of ACAT2 protein] (PMID 33234731)
- 2,4,6-trimethyl-N-((3'-(methylsulfonyl)-4-biphenylyl)methyl)-N-((5-(trifluoromethyl)-2-furanyl)methyl)benzenesulfonamide inhibits the reaction [alisol B 23-acetate results in increased expression of NR1H3 mRNA] (PMID 33234731)
- 2,4,6-trimethyl-N-((3'-(methylsulfonyl)-4-biphenylyl)methyl)-N-((5-(trifluoromethyl)-2-furanyl)methyl)benzenesulfonamide inhibits the reaction [alisol B 23-acetate results in increased expression of NR1H3 protein] (PMID 33234731)

Effects on cell and tissue processes:
- 2,4,6-trimethyl-N-((3'-(methylsulfonyl)-4-biphenylyl)methyl)-N-((5-(trifluoromethyl)-2-furanyl)methyl)benzenesulfonamide inhibits the reaction [[alisol B 23-acetate results in decreased lipid import into cell] which results in decreased abundance of Triglycerides], in Caco-2 Cells (PMID 33234731)
- 2,4,6-trimethyl-N-((3'-(methylsulfonyl)-4-biphenylyl)methyl)-N-((5-(trifluoromethyl)-2-furanyl)methyl)benzenesulfonamide inhibits the reaction [[alisol B 23-acetate results in increased negative regulation of cholesterol biosynthetic process] which results in decreased abundance of Cholesterol], in Caco-2 Cells (PMID 33234731)
